Tryptophan Production Maximization in a Fed-Batch Bioreactor with Modified E. coli Cells, by Optimizing Its Operating Policy Based on an Extended Structured Cell Kinetic Model
Tryptophan Production Maximization in a Fed-Batch Bioreactor with Modified E. coli Cells, by Optimizing Its Operating Policy Based on an Extended Structured Cell Kinetic Model. Gheorghe Maria, et al. Bioengineering (Basel). 2021 Dec;8(12):210. PMC8698263, F3

Simplified structured reaction pathway in E. coli for glycolysis (after Maria []), and for the TRP synthesis (the gray area) (after Maria et al. [,,]). This reaction pathway was used by Maria et al. [,] to derive a TRP synthesis kinetic model. Connection of the TRP synthesis to glycolysis is realized through the PEP node [,]. The modular model structure also includes the synthesis of adenosine cometabolites ATP, ADP, and AMP, as part of the ATP recovery system (the pink rectangle in the figure). Notations: GLC(ex)= glucose in the cell environment. Species abbreviations are given in the abbreviations list. Species in parenthesis are not explicitly included in the glycolysis model. Italic letters denote the enzymes. Squares include notations of enzymatic reactions V1–V6 included in the glycolysis model ( and ). Adapted from [] with the courtesy of CABEQ Jl., and completed according to the Maria [] kinetic model.
